Reaction: 3'-Phosphoadenylyl sulfate + 24-epi-Cathasterone <-> Adenosine 3',5'-bisphosphate + 24-epi-Cathasterone-22-O-sulfate (SABIO-RK)
MetaNetX Reaction: MNXR173005

Arabidopsis thaliana: Sulfotransferases (EC 2.8.2).
  - 3'-Phosphoadenylyl sulfate + 24-epi-Cathasterone => 24-epi-Cathasterone-22-O-sulfate + Adenosine 3',5'-bisphosphate; rate law Michaelis-Menten; recombinant; pH 7.5, 25 °C; concentration(24-epi-Cathasterone) 1.38e-06 to 4.83e-05 M, Vmax/Km(24-epi-Cathasterone) 0.0083 katal M^-1 g^-1, concentration(3'-Phosphoadenylyl sulfate) 5e-06 M, Vmax 5.7e-08 katal g^-1, concentration(unknown compound) 0.1 mg/ml, Km(24-epi-Cathasterone) 6.9e-06 M
  - 3'-Phosphoadenylyl sulfate + 24-epi-Cathasterone => Adenosine 3',5'-bisphosphate + 24-epi-Cathasterone-22-O-sulfate; rate law Michaelis-Menten; recombinant; pH 7.5, 25 °C; concentration(24-epi-Cathasterone) 5e-06 M, concentration(unknown compound) 0.1 mg/ml, Km(3'-Phosphoadenylyl sulfate) 3e-06 M, concentration(3'-Phosphoadenylyl sulfate) 1e-07 to 5e-06 M
Brassica napus: Sulfotransferases (EC 2.8.2), O82410. Source: Inactivation of brassinosteroid biological activity by a salicylate-inducible steroid sulfotransferase from Brassica napus (PMID 10409637).
  - 3'-Phosphoadenylyl sulfate + 24-epi-Cathasterone => Adenosine 3',5'-bisphosphate + 24-epi-Cathasterone-22-O-sulfate; rate law Michaelis-Menten; recombinant; pH 7.5, 25 °C; Vmax/Km(24-epi-Cathasterone) 0.031 katal M^-1 g^-1, concentration(24-epi-Cathasterone) 2e-07 to 2e-06 M, Vmax 4.2e-08 katal g^-1, Km(24-epi-Cathasterone) 1.4e-06 M, concentration(unknown compound) 0.1 mg/ml, concentration(3'-Phosphoadenylyl sulfate) 5e-06 M
  - 24-epi-Cathasterone + 3'-Phosphoadenylyl sulfate => 24-epi-Cathasterone-22-O-sulfate + Adenosine 3',5'-bisphosphate; rate law Michaelis-Menten; recombinant; pH 7.5, 25 °C; concentration(unknown compound) 0.1 mg/ml, Km(3'-Phosphoadenylyl sulfate) 1e-06 M